MNXR149778: thiol-containing-reductant:hydroperoxide oxidoreductase

Reaction: 2 Thiol-containing reductant + ROOH = R-S-S-R + Alcohol + H2O
Not balanced or not checked.
Compounds:
- Thiol-containing reductant (MNXM161585; chebi:80696), H4S*, charge 0, SMILES [H]S[*]([H])([H])[H]
- ROOH (MNXM730051; seedM:cpd14475), HO2*, charge 0, SMILES [*]OO[H]
- R-S-S-R (MNXM729960; seedM:cpd14474), S2*2, charge 0, SMILES [*]SS[*]
- Alcohol (MNXM730847; seedM:cpd00057), HO*, charge 0, SMILES [*]O[H]
- H2O (WATER; mnx:WATER), H2O, charge 0, SMILES [H]O[H]
EC numbers: 1.11.1.15 (Transferred entry: 1.11.1.24, 1.11.1.25, 1.11.1.26, 1.11.1.27, 1.11.1.28 and 1.11.1.29)

The same reaction in each source database:
- ModelSEED rxn12013 (thiol-containing-reductant:hydroperoxide oxidoreductase; R07180): 2 RSH + ROOH = H2O + Alcohol + R-S-S-R
- ModelSEED rxn39796 (thiol-containing-reductant:hydroperoxide oxidoreductase): ROOH + 2 Thiol-containing reductant = H2O + Alcohol + R-S-S-R
